RBM24 protein (gene RBM24, UniProt A6QPJ1, BMDBP01697)

Organism: Bos taurus
Type: enzyme
General function: Involved in nucleic acid binding

Associated metabolites
trans-Aconitic acid